Trimethylamine
KEGG compound C00565
Also called: (CH3)3N; N,N-Dimethylmethanamine; N,N,N-Trimethylamine

Properties
Formula: C3H9N
Exact mass: 59.0735
Mol weight: 59.11

Reactions
Trimethylamine + H2O + Electron-transferring flavoprotein <=> Dimethylamine + Formaldehyde + Reduced electron-transferring flavoprotein (R02511, EC 1.5.8.2)
Trimethylamine + 2 Ferricytochrome c + H2O <=> Trimethylamine N-oxide + 2 Ferrocytochrome c + 2 H+ (R02560, EC 1.7.2.3)
Ergothioneine <=> Thiourocanic acid + Trimethylamine (R04877)
Trimethylamine + NADPH + H+ + Oxygen <=> Trimethylamine N-oxide + NADP+ + H2O (R05623, EC 1.14.13.148)
Acetyl phosphate + Trimethylamine + Thioredoxin disulfide + H2O <=> Betaine + Orthophosphate + Thioredoxin (R07228, EC 1.21.4.4)
Trimethylamine + Coenzyme M <=> 2-(Methylthio)ethanesulfonate + Dimethylamine (R09124, EC 2.1.1.247, 2.1.1.250)
Trimethylamine + Co(I) corrinoid protein <=> Dimethylamine + Methyl-Co(III) corrinoid protein (R10016, EC 2.1.1.250)
Tetramethylammonium + Co(I) corrinoid protein <=> Trimethylamine + Methyl-Co(III) corrinoid protein (R10017, EC 2.1.1.252)
Choline <=> Trimethylamine + Acetaldehyde + H+ (R10285, EC 4.3.99.4)
L-Carnitine + NADH + H+ + Oxygen <=> (3R)-3-Hydroxy-4-oxobutanoate + Trimethylamine + NAD+ + H2O (R11875, EC 1.14.13.239)
L-Carnitine + NADPH + H+ + Oxygen <=> (3R)-3-Hydroxy-4-oxobutanoate + Trimethylamine + NADP+ + H2O (R11911, EC 1.14.13.239)

Pathways
Glycine, serine and threonine metabolism (map00260)
Methane metabolism (map00680)
Metabolic pathways (map01100)
Microbial metabolism in diverse environments (map01120)
Carbon metabolism (map01200)

Modules
Methanogenesis, methylamine/dimethylamine/trimethylamine => methane (M00563)

Cross-references
CAS: 75-50-3
PubChem: 3844
KNApSAcK: C00001433
PDB-CCD: KEN[PDBj]
NIKKAJI: J1.457E
